Type: protein
Organism: Homo sapiens

Targets:
- [this protein] up-regulates mRNA_nuclear_export (phenotype) (indirect). PMID 20498086
- [this protein] is a component of NPC (complex). PMID 27016207

Regulator: NUP98
Identifier: P52948
Protein name: Nuclear pore complex protein Nup98-Nup96